Regulon: pruR regulon
Species: Pseudomonas aeruginosa PAO1
Database: Abasy Atlas
Regulator gene: PA0780, proline utilization regulator

Activated targets (1):
- putA (PA0782), bifunctional proline dehydrogenase/pyrroline-5-carboxylate dehydrogenase: strong evidence
